EGR1: pathway-derived functional interactions
Reactome functional interaction network. Organism: Homo sapiens.

- EGR1 acts on [activation, expression control, same complex, shared input] NAB1.
- EGR1 acts on [expression control, same reaction] AR, JUNB, PPARG.
- EGR1 acts on [expression control] ABCA2, ABCB1, ACHE, ACTA1, ACTL6B, ADIRF, ADORA1, AFAP1L2, AGT, AKR1B1, ALOX5, ANKRD1, APOA1, APOE, AREG, ARID4B, BAG6, BATF, BCL2, BHLHE40, BRCA1, CASP9, CAT, CCKBR, CCND1, CCND3, CCNK, CCNT1, CD19, CD28, CD4, CD44, CD69, CD9, CDK5, CEBPB, CHGA, CLDN5, CNOT7, CNTN1, COL2A1, COMP, CRABP2, CREB3L2, CTCFL, CTDP1, CTSH, DDX17, DDX20, DDX5, DEAF1, DENND4A, DIDO1, DKK3, DKKL1, DRAP1, DUSP22, DUSP4, EGFR, EHF, EIF5A, EPX, ERBB3, ERF, ETV2, ETV4, F3, FABP3, FANK1, FCER2, FGF13, FGF2, FLT1, FN1, FOXF1, FOXJ3, FUS, G6PC1, GCG, GDF15, GLYAT, GNL3, GRHL3, GSC, HAMP, HLF, HMGA1, HOXB9, HPN, HSD11B2, HSP90AA1, IFNG, IGF2, IL1A, IL1B, IL2, IL2RB, IL4I1, IL6, IMPDH2, ING2, ING4, INSIG2, IRF2, ITGAX, ITGB1BP1, JAGN1, KBTBD2, KCNH2, KDM7A, KLF1, KLF10, KLF16, LCN2, LHB, LRRC32, LTB, MAD2L2, MAGEA9, MAMSTR, MAPK1, MBD1, MLLT10, MMP14, MNT, MYOG, NFE2L2, NKD1, NME1, NOTUM, NPNT, NR0B2, NR1D2, NUCKS1, NUDT6, OGG1, PAX2, PAX6, PBRM1, PCSK2, PDGFB, PDGFC, PECAM1, PHF14, PHF19, PLAU, PLCG2, PMF1, POR, PPP3CB.
- EGR1 acts on [expression control] PTEN, PTGES2, PTP4A1, QKI, RB1, REL, RELA, RFX2, RLF, RPL10, RUNX3, SERPINF2, SETX, SHOX, SIRT1, SKIL, SLC39A5, SOD1, SP1, SP140, SPIB, SPINT1, SRCAP, STAT1, STK4, SYN1, SYN2, TBX5, TESC, TFAM, TFAP2A, TFPI2, TGFB1, TGFBR2, THBS1, THRAP3, TIMP1, TIMP2, TIMP3, TLR7, TNF, TPT1, UBB, UBE2L3, UNCX, VEGFA, VEGFB, VRTN, WBP2, WT1, YES1, ZBTB12, ZBTB37, ZIM2, ZMIZ2, ZNF280B, ZNF3, ZNF384, ZNF524, ZNF646, ZNF652, ZNF668, ZNF768, ZNF786.
- EGR1 acts on and is acted on by [expression control, same reaction] JUND, TP53.
- EGR1 acts on and is acted on by [expression control] ELK1, POU2F2.
- EGR1 acts on and is inhibited (-) by [activation, expression control, inhibition, same complex, shared input] NAB2.
- EGR1 acts on and is inhibited (-) by [activation, expression control, inhibition] JUN.
- EGR1 acts on and is inhibited (-) by [activation, inhibition] CHD3, CHD4, HDAC1, HDAC2, HDAC3, HDAC5, HDAC7, MBD3, MECOM, MTA1, MTA2, MTA3, NR2E1, PRKCQ, RBBP4, RBBP7, REST, SALL4, SNAI1, SNAI2.
- EGR1 inhibits (-) and is acted on by [expression control, inhibition, same reaction] CREB1, SRF.
- EGR1 is acted on by [expression control, same reaction] ATF1, EP300.
- EGR1 is acted on by [expression control] BCL11A, BCL3, BCLAF1, CCNT2, ELK4, ETS1, ETS2, FOXA1, GATA2, SIN3A, SIX5, SMARCA4, TAF7, TAL1, ZBTB33, ZNF263.
- EGR1 is functionally linked, without direction, to [same complex, shared input] NFATC1, NFATC2, NFATC3.
- EGR1 is functionally linked, without direction, to [same reaction] ASCL1, ATF2, FOS, FOSB, FOSL1, MAF1, MEF2D, TCF12.
- EGR1 is inhibited by (-) [inhibition] EGR2.